Reaction: H2O + Carboxymethylbenzoylaminothioacetate <-> Hippurate + Thioglycolate (SABIO-RK)

Escherichia coli: serine-type D-Ala-D-Ala carboxypeptidase (EC 3.4.16.4), ampC (P00811). Source: Catalytic mechanism of active-site serine beta-lactamases: role of the conserved hydroxy group of the Lys-Thr(Ser)-Gly triad (PMID 8042993).
  H2O + Carboxymethylbenzoylaminothioacetate => Hippurate + Thioglycolate
  H2O + Carboxymethylbenzoylaminothioacetate => Thioglycolate + Hippurate
  H2O + Carboxymethylbenzoylaminothioacetate => Hippurate + Thioglycolate; kcat/Km(Carboxymethylbenzoylaminothioacetate) 2900 ± 100 M^-1 s^-1
Escherichia coli: serine-type D-Ala-D-Ala carboxypeptidase (EC 3.4.16.4), TEM-1 (Q6SJ61). Source: Catalytic mechanism of active-site serine beta-lactamases: role of the conserved hydroxy group of the Lys-Thr(Ser)-Gly triad (PMID 8042993).
  Carboxymethylbenzoylaminothioacetate + H2O => Thioglycolate + Hippurate
  Carboxymethylbenzoylaminothioacetate + H2O => Hippurate + Thioglycolate; rate law Michaelis-Menten; recombinant; pH 7, 30 °C; kcat/Km(Carboxymethylbenzoylaminothioacetate) 5200 ± 800 M^-1 s^-1, kcat 20 ± 2 s^-1, Km(Carboxymethylbenzoylaminothioacetate) 0.0038 ± 0.0005 M